Relations of Homo sapiens LRRC37A16P in Comparative Toxicogenomics Database, through Pathway Commons

LRRC37A16P is affected by benzo[a]pyrene [PMID 27901495]; sodium arsenite [PMID 34032870]; vorinostat [PMID 27188386].